Kaempferol 3-O-glucoside (cpd09028) in ModelSEED biochemistry

formula C21H18O11, charge -2, mass 448.0; SMILES O=c1c(O[C@@H]2O[C@H](CO)[C@@H](O)[C@H](O)[C@H]2O)c(-c2ccc(O)cc2)oc2cc([O-])cc([O-])c12; InChIKey JPUKWEQWGBDDQB-QSOFNFLRSA-L

Synonyms: Astragalin; Kaempferol 3-O-beta-D-glucoside; astragalin; kaempferol 3-O-beta-D-glucoside; kaempferol-3-O-D-glucoside; kaempferol-3-glucoside

KEGG C12249; MetaCyc CPD1F-453; ChEBI 169942

Formed in:
- UDP-glucose + Luteolin => UDP + H+ + Kaempferol 3-O-glucoside (rxn04463, EC 2.4.1.91)
- UDP + H+ + kaempferol 3-O-beta-D-glucosyl-(1->2)-glucoside => Kaempferol 3-O-glucoside + UDP-GLUCOSE (rxn24755, EC 2.4.1.239)
- Kaempferol + UDP-GLUCOSE => UDP + H+ + Kaempferol 3-O-glucoside (rxn26524, EC 2.4.1.91)
- UDP + H+ + kaempferol 3-O-beta-D-glucosyl-(1->2)-glucoside => UDP-glucose + Kaempferol 3-O-glucoside (rxn37351, EC 2.4.1.239)
- UDP-glucose + Kaempferol => UDP + H+ + Kaempferol 3-O-glucoside (rxn38541, EC 2.4.1.91)
- CoA + kaempferol 3-O-(6"-O-feruloyl)-glucoside => Feruloyl-CoA + Kaempferol 3-O-glucoside (rxn41592)
- CoA + kaempferol 3-O-(4"-O-p-coumaroyl)-glucoside => 4-Coumaroyl-CoA + Kaempferol 3-O-glucoside (rxn44426)
- CoA + kaempferol 3-O-(3"-O-p-coumaroyl)-glucoside => 4-Coumaroyl-CoA + Kaempferol 3-O-glucoside (rxn47118)
- CoA + Tribuloside => 4-Coumaroyl-CoA + Kaempferol 3-O-glucoside (rxn47948)
- beta-D-Glucose + Kaempferol => H2O + Kaempferol 3-O-glucoside (rxn56759)
- D-Glucose + Kaempferol => H2O + Kaempferol 3-O-glucoside (rxn60243)
Consumed in:
- UDP-glucose + Kaempferol 3-O-glucoside <=> UDP + H+ + Sophoraflavonoloside (rxn04619, EC 2.4.1.239)
- Kaempferol 3-O-glucoside + UDP-GLUCOSE <=> UDP + kaempferol 3,7-O-diglucoside (rxn24737, EC 2.4.1.-)
- UDP-glucose + Kaempferol 3-O-glucoside <=> UDP + kaempferol 3,7-O-diglucoside (rxn24738, EC 2.4.1.-)
- dTDP-rhamnose + Kaempferol 3-O-glucoside <=> dTDP + kaempferol-3-O-glucopyranoside-7-O-rhamnopyranoside (rxn26521, EC 2.4.1.-)
- UDP-L-rhamnose + Kaempferol 3-O-glucoside <=> UDP + kaempferol-3-O-glucopyranoside-7-O-rhamnopyranoside (rxn31008)
- UDP-glucose + Kaempferol 3-O-glucoside <=> UDP + H+ + kaempferol 3-O-beta-gentiobioside (rxn48460)
- Malonyl-CoA + Kaempferol 3-O-glucoside <=> CoA + kaempferol 3-O-(6-O-malonyl-beta-D-glucoside) (rxn56292)